Pathway figure: Harnessing Next Generation Sequencing in Climate Change: RNA-Seq Analysis of Heat Stress-Responsive Genes in Wheat (Triticum aestivum L.)
Paper: Harnessing Next Generation Sequencing in Climate Change: RNA-Seq Analysis of Heat Stress-Responsive Genes in Wheat (Triticum aestivum L.). Ranjeet R. Kumar, et al. OMICS. 2015 Oct 1;19(10):632-647. PMC4615779, F6

Caption: Overview of the MapMan visualization of differentially expressed transcripts (DETs) in wheat under heat stress. (a) Effect of HS on stress-associated genes, cell cycle, and redox-regulated pathways. (b) Effect of HS on genes associated with photosynthetic pathway, hormonal synthesis and regulation, and protein metabolism. (c) Effect of HS on genes associated with carbohydrate, lipid, amino acid metabolism, and other metabolite pathways. Pathways were analyzed by the MapMan software (http://mapman.gabipd.org/web/guest/mapman). Fold changes (Log2) are indicated by the color scale, red and green represent increase and decrease of expression, respectively, in the HS-treated sample as compared to the control sample.
